Organism: Rattus norvegicus (Rat)

Sub-pathway: L-citrulline from L-ornithine and carbamoyl phosphate
Step 1 of 1: Ornithine transcarbamylase, mitochondrial, gene Otc, UniProt P00481, EC 2.1.3.3
  L-citrulline + phosphate + H(+) => carbamoyl phosphate + L-ornithine [RHEA:19513] PMID:2290837
  Regulation: Negatively regulated by lysine acetylation.
  Location: Mitochondrion matrix
  Evidence for the pathway: curator inference (PMID:2290837)

Sub-pathway: (N(omega)-L-arginino)succinate from L-aspartate and L-citrulline
Step 1 of 1: Argininosuccinate synthase, gene Ass1, UniProt P09034, EC 6.3.4.5
  L-citrulline + L-aspartate + ATP = 2-(N(omega)-L-arginino)succinate + AMP + diphosphate + H(+) [RHEA:10932] PMID:19491403
  Location: Cytoplasm, cytosol
  Function: One of the enzymes of the urea cycle, the metabolic pathway transforming neurotoxic amonia produced by protein catabolism into inocuous urea in the liver of ureotelic animals (Probable). Catalyzes the formation of arginosuccinate from aspartate, citrulline and ATP and together with ASL it is responsible for the biosynthesis of arginine in most body tissues (Probable). Indirectly, may be involved in the control of blood pressure (PubMed:19491403).
  Evidence for the pathway: curator inference (PMID:19491403)

Sub-pathway: L-arginine and fumarate from (N(omega)-L-arginino)succinate
Step 1 of 1: Argininosuccinate lyase, gene Asl, UniProt P20673, EC 4.3.2.1
  2-(N(omega)-L-arginino)succinate <=> fumarate + L-arginine [RHEA:24020]
  Regulation: Enzyme activity is regulated by acetylation.
  Function: Catalyzes the reversible cleavage of L-argininosuccinate to fumarate and L-arginine, an intermediate step reaction in the urea cycle mostly providing for hepatic nitrogen detoxification into excretable urea as well as de novo L-arginine synthesis in nonhepatic tissues (By similarity). Essential regulator of intracellular and extracellular L-arginine pools. As part of citrulline-nitric oxide cycle, forms tissue-specific multiprotein complexes with argininosuccinate synthase ASS1, transport protein SLC7A1 and nitric oxide synthase NOS1, NOS2 or NOS3, allowing for cell-autonomous L-arginine synthesis while channeling extracellular L-arginine to nitric oxide synthesis pathway (By similarity).
  Evidence for the pathway: by similarity

Sub-pathway: L-ornithine and urea from L-arginine
Step 1 of 1: Guanidino acid hydrolase, mitochondrial, gene Agmat, UniProt Q0D2L3, EC 3.5.3.-, 3.5.3.1, 3.5.3.7, 3.5.3.17
  3-guanidinopropanoate + H2O => urea + beta-alanine [RHEA:16029]
  4-guanidinobutanoate + H2O => urea + 4-aminobutanoate [RHEA:19501]
  taurocyamine + H2O => urea + taurine [RHEA:75931]
  L-arginine + H2O => urea + L-ornithine [RHEA:20569]
  Cofactors: Mn(2+)
  Location: Mitochondrion
  Function: Hydrolyzes linear guanidino acids to form urea and the corresponding amines. Displays specificity for substrates having a negatively charged head group and short chains including taurocyamine, guanidino propanoic and butanoic acids. May protect cells by detoxifying potentially harmful amounts of guanidino acids. Metabolizes L-arginine with low efficiency.
  Evidence for the pathway: by similarity
Step 1 of 1: Arginase-1, gene Arg1, UniProt P07824, EC 3.5.3.1
  L-arginine + H2O = urea + L-ornithine [RHEA:20569] PMID:12820884, PMID:15248756, PMID:16266687
  Cofactors: Mn(2+)
  Regulation: Inactivated by diethyl pyrocarbonate (DEPC).
  Location: Cytoplasm, cytosol. Cytoplasmic granule
  Evidence for the pathway: by similarity
Step 1 of 1: Arginase-2, mitochondrial, gene Arg2, UniProt O08701, EC 3.5.3.1
  L-arginine + H2O = urea + L-ornithine [RHEA:20569]
  Cofactors: Mn(2+)
  Location: Mitochondrion
  Function: May play a role in the regulation of extra-urea cycle arginine metabolism and also in down-regulation of nitric oxide synthesis. Extrahepatic arginase functions to regulate L-arginine bioavailability to nitric oxid synthase (NOS). Arginine metabolism is a critical regulator of innate and adaptive immune responses. Seems to be involved in negative regulation of the survival capacity of activated T cells. May suppress inflammation-related signaling in asthmatic airway epithelium. May play a role in promoting prenatal immune suppression. Regulates RPS6KB1 signaling, which promotes endothelial cell senescence and inflammation and implicates NOS3/eNOS dysfunction. Can inhibit endothelial autophagy independently of its enzymatic activity implicating mTORC2 signaling. Involved in vascular smooth muscle cell senescence and apoptosis independently of its enzymatic activity.
  Evidence for the pathway: by similarity

Pathway: urea cycle (nitrogen metabolism) in Rattus norvegicus (Rat).
